Automatic matches of the figure's words to Homo sapiens gene names (unchecked): XBP1, RAP1A, SUCLG1, SUCLG2, HMGCL, ACACA, ACAT2, ACADM

Caption: MetaCore pathway analysis of the coexpression gene network of proteasome 20S subunit alpha 2 (PSMA2) in breast cancer patients. We used the MetaCore platform to analyze genes coexpressed with PSMA2 from the associated METABRIC and TCGA datasets, and downstream pathway analyses revealed that “Propionate metabolism p.2” participates in breast cancer development.
Paper: Prognostic and Genomic Analysis of Proteasome 20S Subunit Alpha (PSMA) Family Members in Breast Cancer. Chung-Chieh Chiao, et al. Diagnostics (Basel). 2021 Dec;11(12):2220. PMC8699889, F6
Pathway figure: Prognostic and Genomic Analysis of Proteasome 20S Subunit Alpha (PSMA) Family Members in Breast Cancer
